Organism: Homo sapiens

Regulation collected from pathway and interaction resources:
- Binding partners, no direction known: AP2B1 [HuRI, InnateDB; PMID 25416956]; PLSCR1 [HPRD, InnateDB, SPIKE; PMID 16189514, 16713569]; RBPMS [HPRD, SPIKE; PMID 16189514, 16713569]; RHOXF2 [HPRD, SPIKE; PMID 16189514]

Intercellular roles and location: intracellular, plasma membrane, transmembrane

Target: NEU4
Identifier: Q8WWR8
Protein name: Sialidase-4